ARE1 (Sterol O-acyltransferase 1, P25628), Saccharomyces cerevisiae S288c

Lipid metabolism enzyme curated in SwissLipids (SLP:000000706). Curated reactions: 1.

1. lanosterol + Fatty acyl-CoA => lanosteryl ester + CoA (RHEA:33480)